A drug

## Properties
Formula: C16H19N3S
Exact mass: 285.1300
Mol weight: 285.41

## Efficacy
Tau protein inhibitor

## Targets
MAPT (TAU)

## Pathways of the targets
MAPK signaling pathway (hsa04010)
Alzheimer disease (hsa05010)
Pathways of neurodegeneration - multiple diseases (hsa05022)

Name of this drug: Hydromethylthionine (USAN/INN)
KEGG drug D11427

## Classification
Anatomical Therapeutic Chemical (ATC) classification > N NERVOUS SYSTEM > N06 PSYCHOANALEPTICS > N06D ANTI-DEMENTIA DRUGS > N06DX Other anti-dementia drugs > N06DX07 Hydromethylthionine
Target-based classification of drugs > Not elsewhere classified > Cellular process > Cytoskeleton > MAPT (TAU)

## Comment
Treatment of Alzheimer's disease (AD)
Same as: C05721
ATC code: N06DX07
Chemical structure group: DG03014

## Cross-references
CAS: 613-11-6
PubChem: 384585404
